Reaction: Acceptor + all-cis-4,7,10,13-Hexadecatetraenoyl-CoA <-> Reduced acceptor + (2E,4Z,7Z,10Z,13Z)-Hexadecapentaenoyl-CoA (SABIO-RK)

Bos taurus: long-chain-acyl-CoA dehydrogenase (EC 1.3.8.8). Source: Purification and Properties of Acyl Coenzyme A Dehydrogenases from Bovine Liver. Formation of 2-trans,4-cis-decadienoyl Coenzyme A (PMID 6546382).
  all-cis-4,7,10,13-Hexadecatetraenoyl-CoA + Acceptor => Reduced acceptor + (2E,4Z,7Z,10Z,13Z)-Hexadecapentaenoyl-CoA; tissue liver; pH 8, 30 °C; Vmax 5.433e-05 katal g^-1, Km(all-cis-4,7,10,13-Hexadecatetraenoyl-CoA) 0.00024 M, concentration(all-cis-4,7,10,13-Hexadecatetraenoyl-CoA) 0.0001 to 0.01 M
Bos taurus: long-chain-acyl-CoA dehydrogenase (EC 1.3.8.8), ACADM (Q3SZB4). Source: Purification and Properties of Acyl Coenzyme A Dehydrogenases from Bovine Liver. Formation of 2-trans,4-cis-decadienoyl Coenzyme A (PMID 6546382).
  all-cis-4,7,10,13-Hexadecatetraenoyl-CoA + Acceptor => (2E,4Z,7Z,10Z,13Z)-Hexadecapentaenoyl-CoA + Reduced acceptor; tissue liver; pH 8, 30 °C; Vmax 4.25e-06 katal g^-1, Km(all-cis-4,7,10,13-Hexadecatetraenoyl-CoA) 2e-06 M, concentration(all-cis-4,7,10,13-Hexadecatetraenoyl-CoA) 1e-06 to 0.0001 M